lipid IVA (P. gingivalis) (cpd46815) in ModelSEED biochemistry

formula C77H144N2O23P2, charge -4, mass 1527.932; SMILES CCCCCCCCCCCCC[C@@H](O)CC(=O)O[C@H]1[C@H](O)[C@@H](CO[C@@H]2O[C@H](CO)[C@@H](OP(=O)([O-])[O-])[C@H](OC(=O)C[C@H](O)CCCCCCCCCC(C)C)[C@H]2NC(=O)C[C@H](O)CCCCCCCCCCCC(C)C)O[C@H](OP(=O)([O-])[O-])[C@@H]1NC(=O)C[C@H](O)CCCCCCCCCCCC(C)C; InChIKey VIBULAKLJHNXBZ-PLVJJFIRSA-J

MetaCyc CPD-24229

Formed in:
- ATP + lipid A disaccharide (P. gingivalis) <=> ADP + H+ + lipid IVA (P. gingivalis) (rxn60436)
Consumed in:
- CMP-KDO + lipid IVA (P. gingivalis) => CMP + H+ + alpha-Kdo-(2->6)-lipid IVA (P. gingivalis) (rxn59097)